A drug

Properties
  Formula: C17H14N2O3
  Exact mass: 294.1004
  Mol weight: 294.30

Efficacy
  Antibacterial, Nucleic acid biosynthesis inhibitor

Targets
  DNA gyrase

Class
  Antibacterial
  DG01550  Quinolone

Name of this drug: Rosoxacin (USAN/INN)
KEGG drug D02305
Also called: ROS; Roxadyl (TN)

Classification
  Anatomical Therapeutic Chemical (ATC) classification > J ANTIINFECTIVES FOR SYSTEMIC USE > J01 ANTIBACTERIALS FOR SYSTEMIC USE > J01M QUINOLONE ANTIBACTERIALS > J01MB Other quinolones > J01MB01 Rosoxacin
  Drug groups > Antibacterial > DG01550  Quinolone
  Antimicrobials > Antibacterials > Nucleic acid synthesis inhibitor > Other quinolone

Comment
  ATC code: J01MB01

Cross-references
  CAS: 40034-42-2
  PubChem: 7849364
  LigandBox: D02305
  NIKKAJI: J16.414C
